Organism: Photorhabdus laumondii subsp. laumondii (strain DSM 15139 / CIP 105565 / TT01) (Photorhabdus luminescens subsp. laumondii)

Member: 4-hydroxybenzoate octaprenyltransferase, gene ubiA (plu4377), UniProt Q7MZB6, EC 2.5.1.39
  all-trans-octaprenyl diphosphate + 4-hydroxybenzoate = 4-hydroxy-3-(all-trans-octaprenyl)benzoate + diphosphate [RHEA:27782]
  Cofactors: Mg(2+)
  Location: Cell inner membrane; Multi-pass membrane protein
  Function: Catalyzes the prenylation of para-hydroxybenzoate (PHB) with an all-trans polyprenyl group. Mediates the second step in the final reaction sequence of ubiquinone-8 (UQ-8) biosynthesis, which is the condensation of the polyisoprenoid side chain with PHB, generating the first membrane-bound Q intermediate 3-octaprenyl-4-hydroxybenzoate.
  Evidence for the pathway: by sequence model
Member: Chorismate pyruvate-lyase, gene ubiC (plu4378), UniProt Q7MZB5, EC 4.1.3.40
  chorismate = 4-hydroxybenzoate + pyruvate [RHEA:16505]
  Location: Cytoplasm
  Function: Removes the pyruvyl group from chorismate, with concomitant aromatization of the ring, to provide 4-hydroxybenzoate (4HB) for the ubiquinone pathway.
  Evidence for the pathway: by sequence model
Member: 3-octaprenyl-4-hydroxybenzoate carboxy-lyase, gene ubiD (plu4405), UniProt Q7MZ89, EC 4.1.1.98
  a 4-hydroxy-3-(all-trans-polyprenyl)benzoate + H(+) = a 2-(all-trans-polyprenyl)phenol + CO2 [RHEA:41680]
  Cofactors: prenylated FMN, Mn(2+)
  Location: Cell membrane; Peripheral membrane protein
  Function: Catalyzes the decarboxylation of 3-octaprenyl-4-hydroxy benzoate to 2-octaprenylphenol, an intermediate step in ubiquinone biosynthesis.
  Evidence for the pathway: by sequence model
Member: Ubiquinone/menaquinone biosynthesis C-methyltransferase UbiE, gene ubiE (plu4413), UniProt Q7MZ81, EC 2.1.1.163, 2.1.1.201
  a 2-demethylmenaquinol + S-adenosyl-L-methionine = a menaquinol + S-adenosyl-L-homocysteine + H(+) [RHEA:42640]
  a 2-methoxy-6-(all-trans-polyprenyl)benzene-1,4-diol + S-adenosyl-L-methionine = a 5-methoxy-2-methyl-3-(all-trans-polyprenyl)benzene-1,4-diol + S-adenosyl-L-homocysteine + H(+) [RHEA:28286]
  Evidence for the pathway: by sequence model
Member: Ubiquinone biosynthesis O-methyltransferase, gene ubiG (plu3051), UniProt Q7N2M5, EC 2.1.1.222, 2.1.1.64
  a 3-demethylubiquinol + S-adenosyl-L-methionine = a ubiquinol + S-adenosyl-L-homocysteine + H(+) [RHEA:44380]
  a 3-(all-trans-polyprenyl)benzene-1,2-diol + S-adenosyl-L-methionine = a 2-methoxy-6-(all-trans-polyprenyl)phenol + S-adenosyl-L-homocysteine + H(+) [RHEA:31411]
  Evidence for the pathway: by sequence model
Regulator: Probable protein kinase UbiB, gene ubiB (plu4411), UniProt Q7MZ83, EC 2.7.-.-
  Location: Cell inner membrane; Single-pass membrane protein
  Function: Is probably a protein kinase regulator of UbiI activity which is involved in aerobic coenzyme Q (ubiquinone) biosynthesis.

Pathway: ubiquinone biosynthesis (cofactor biosynthesis) in Photorhabdus laumondii subsp. laumondii (strain DSM 15139 / CIP 105565 / TT01) (Photorhabdus luminescens subsp. laumondii).
